Drug group: Activated vitamin D3
KEGG drug group DG01606

## Class
  Gastrointestinal agent
  DG01607  Vitamin D derivatives

## Members
  D01518  Alfacalcidol (JAN/INN)  <JP>
  D00129  Calcitriol (JAN/USP/INN)  <JP/US>
  Calcipotriol
  D01125  Calcipotriene (USP); Calcipotriol (JAN)  <JP/US>
  D10198  Calcipotriol hydrate (JAN)  <US>
  Tacalcitol
  D08554  Tacalcitol (INN)
  D01472  Tacalcitol hydrate (JP19)  <JP>
  D01098  Maxacalcitol (JAN/USAN/INN)  <JP>
  D01662  Falecalcitriol (JAN/INN)  <JP>
  D07578  Eldecalcitol (JAN/INN)  <JP>
